# SHOX2 (SHOX homeobox 2)

Organism: Homo sapiens
Source: TRRUST v2
Content: regulatory links found by sentence-based text mining and checked by hand

Targets, direction not stated (2):
- NPPB (natriuretic peptide B): PMID 24421874
- ACAN (aggrecan): PMID 24421874
